EC 2.5.1.122: 4-O-dimethylallyl-L-tyrosine synthase

Reaction catalysed:
- L-tyrosine + dimethylallyl diphosphate = 4-O-dimethylallyl-L-tyrosine + diphosphate
Comments:
- The enzyme is involved in biosynthesis of the phytotoxin sirodesmin PL by the phytopathogenic ascomycete Leptosphaeria maculans.
Class: Transferases (EC 2.-.-.-) > Transferring alkyl or aryl groups, other than methyl groups (EC 2.5.-.-) > Transferring alkyl or aryl groups, other than methyl groups (EC 2.5.1.-)
Rhea reactions: L-tyrosine + dimethylallyl diphosphate = 4-O-dimethylallyl-L-tyrosine + diphosphate (RHEA:41584)
Pathways recorded on its proteins:
- Mycotoxin biosynthesis (1)

Swiss-Prot proteins (3 in 3 organisms):
- Claviceps purpurea (strain 20.1) (Ergot fungus) (Sphacelia segetum): tcpD (M1VV66)
- Gibberella fujikuroi (strain CBS 195.34 / IMI 58289 / NRRL A-6831) (Bakanae and foot rot disease fungus) (Fusarium fujikuroi): DMATS1 (S0EH60)
- Leptosphaeria maculans (Blackleg fungus) (Phoma lingam): sirD (Q6Q874)
